cobaltous chloride (part 2 of 2)
Mus musculus, Comparative Toxicogenomics Database, MeSH C018021

- [cobaltous chloride co-treated with chromic chloride] affects the expression of LRP5 mRNA (PMID 25966675)
- cobaltous chloride inhibits the reaction [Acrylonitrile results in decreased expression of MAP1LC3B protein] (PMID 39615733)
- cobaltous chloride inhibits the reaction [Acrylonitrile results in decreased lipidation of MAP1LC3B protein] (PMID 39615733)
- [cobaltous chloride co-treated with rhodioloside] results in increased expression of MMP9 mRNA (PMID 39197164)
- [cobaltous chloride co-treated with chromic chloride] results in increased expression of NFATC1 mRNA (PMID 25966675)
- bisphenol A diglycidyl ether affects the reaction [[cobaltous chloride co-treated with lipopolysaccharide, E coli O55-B5 co-treated with Phloretin] results in increased expression of NFKB1 mRNA] (PMID 32408695)
- bisphenol A diglycidyl ether affects the reaction [[cobaltous chloride co-treated with Phloretin] affects the expression of NFKB1 mRNA] (PMID 32408695)
- [bisphenol A diglycidyl ether co-treated with cobaltous chloride] affects the expression of NFKB1 mRNA (PMID 32408695)
- [cobaltous chloride co-treated with lipopolysaccharide, E coli O55-B5 co-treated with Phloretin] results in increased expression of NFKB1 mRNA (PMID 32408695)
- [cobaltous chloride co-treated with Phloretin] affects the expression of NFKB1 mRNA (PMID 32408695)
- [Phlorhizin co-treated with bisphenol A diglycidyl ether co-treated with cobaltous chloride] affects the expression of NFKB1 mRNA (PMID 32408695)
- [cobaltous chloride results in increased expression of NOS2 protein] which results in increased chemical synthesis of Nitric Oxide (PMID 22472292)
- POMC protein modified form inhibits the reaction [cobaltous chloride results in decreased expression of NOX4 mRNA] (PMID 24412703)
- POMC protein modified form inhibits the reaction [cobaltous chloride results in decreased expression of NOX4 protein] (PMID 24412703)
- bisphenol A diglycidyl ether affects the reaction [[cobaltous chloride co-treated with Phloretin] affects the expression of PPARG mRNA] (PMID 32408695)
- [cobaltous chloride co-treated with lipopolysaccharide, E coli O55-B5 co-treated with Phloretin] results in increased expression of PPARG mRNA (PMID 32408695)
- [cobaltous chloride co-treated with Phloretin] affects the expression of PPARG mRNA (PMID 32408695)
- bisphenol A diglycidyl ether inhibits the reaction [Phloretin inhibits the reaction [[cobaltous chloride co-treated with lipopolysaccharide, E coli O55-B5] results in increased phosphorylation of RELA protein]] (PMID 32408695)
- [cobaltous chloride co-treated with lipopolysaccharide, E coli O55-B5] results in increased phosphorylation of RELA protein (PMID 32408695)
- Phloretin inhibits the reaction [[cobaltous chloride co-treated with lipopolysaccharide, E coli O55-B5] results in increased phosphorylation of RELA protein] (PMID 32408695)
- [cobaltous chloride co-treated with chromic chloride] affects the expression of RUNX2 mRNA (PMID 25966675)
- [3-amino-4-(3-hexylphenylamino)-4-oxobutylphosphonic acid results in decreased activity of S1PR1 protein] which results in decreased susceptibility to cobaltous chloride (PMID 23043544)
- cobaltous chloride inhibits the reaction [SLC39A1 protein results in increased uptake of Zinc] (PMID 25089007)
- [cobaltous chloride results in increased abundance of Cobalt] which results in increased expression of SLC40A1 protein (PMID 32750324)
- [cobaltous chloride co-treated with chromic chloride] results in decreased expression of SP7 mRNA (PMID 25966675)
- SPHK2 results in increased susceptibility to cobaltous chloride (PMID 23043544)
- [cobaltous chloride results in increased abundance of Cobalt] which results in increased expression of TFRC protein (PMID 32750324)
- [cobaltous chloride co-treated with Y 27632] results in increased expression of TH protein (PMID 16772336)
- acetovanillone inhibits the reaction [cobaltous chloride results in increased expression of TNF protein] (PMID 22472292)
- Acetylcysteine inhibits the reaction [cobaltous chloride results in increased expression of TNF protein] (PMID 22472292)
- Amitrole inhibits the reaction [cobaltous chloride results in increased expression of TNF protein] (PMID 25820916)
- BAY 11-7085 inhibits the reaction [cobaltous chloride results in increased expression of TNF protein] (PMID 22472292)
- bisphenol A diglycidyl ether affects the reaction [[cobaltous chloride co-treated with lipopolysaccharide, E coli O55-B5 co-treated with Phloretin] results in increased expression of TNF mRNA] (PMID 32408695)
- [cobaltous chloride co-treated with chromic chloride] results in increased expression of TNF mRNA (PMID 25966675)
- [cobaltous chloride co-treated with lipopolysaccharide, E coli O55-B5 co-treated with Phloretin] results in increased expression of TNF mRNA (PMID 32408695)
- cobaltous chloride promotes the reaction [Lipopolysaccharides results in increased expression of TNF protein] (PMID 22472292)
- SB 203580 inhibits the reaction [cobaltous chloride results in increased expression of TNF protein] (PMID 22472292)
- [cobaltous chloride co-treated with rhodioloside] results in increased expression of TNFRSF11A mRNA (PMID 39197164)
- [cobaltous chloride co-treated with chromic chloride] results in decreased expression of TNFRSF11B mRNA (PMID 25966675)
- [cobaltous chloride co-treated with chromic chloride] results in increased expression of TNFSF11 mRNA (PMID 25966675)
- [cobaltous chloride co-treated with rhodioloside] results in increased expression of and results in increased activity of TRAP1 protein (PMID 39197164)
- [cobaltous chloride co-treated with rhodioloside] results in increased expression of TRAP1 mRNA (PMID 39197164)
- 3-(5'-hydroxymethyl-2'-furyl)-1-benzylindazole promotes the reaction [cobaltous chloride results in increased expression of TRP53 mRNA] (PMID 24265542)
- [cobaltous chloride results in increased abundance of Cobalt] inhibits the reaction [Hydrocortisone results in increased expression of TSC22D3 mRNA] (PMID 29957541)
- 2-(4-morpholinyl)-8-phenyl-4H-1-benzopyran-4-one inhibits the reaction [cobaltous chloride results in increased secretion of VEGFA protein] (PMID 20850416)
- 6-hydroxy-2,5,7,8-tetramethylchroman-2-carboxylic acid inhibits the reaction [cobaltous chloride results in increased secretion of VEGFA protein] (PMID 20850416)
- Acetylcysteine inhibits the reaction [cobaltous chloride results in increased secretion of VEGFA protein] (PMID 20850416)
- AG 1879 inhibits the reaction [cobaltous chloride results in increased secretion of VEGFA protein] (PMID 20850416)
- bisphenol A diglycidyl ether affects the reaction [[cobaltous chloride co-treated with lipopolysaccharide, E coli O55-B5 co-treated with Phloretin] results in increased expression of VEGFA mRNA] (PMID 32408695)
- bisphenol A diglycidyl ether affects the reaction [[cobaltous chloride co-treated with lipopolysaccharide, E coli O55-B5 co-treated with Phlorhizin] results in increased expression of VEGFA mRNA] (PMID 32408695)
- bisphenol A diglycidyl ether affects the reaction [[cobaltous chloride co-treated with Phloretin] affects the expression of VEGFA mRNA] (PMID 32408695)
- bisphenol A diglycidyl ether affects the reaction [[cobaltous chloride co-treated with Phlorhizin] affects the expression of VEGFA mRNA] (PMID 32408695)
- bisphenol A diglycidyl ether inhibits the reaction [Phloretin promotes the reaction [[cobaltous chloride co-treated with lipopolysaccharide, E coli O55-B5] results in increased secretion of VEGFA protein]] (PMID 32408695)
- Brefeldin A inhibits the reaction [cobaltous chloride results in increased secretion of VEGFA protein] (PMID 20850416)
- [cobaltous chloride co-treated with lipopolysaccharide, E coli O55-B5 co-treated with Phloretin] results in increased expression of VEGFA mRNA (PMID 32408695)
- [cobaltous chloride co-treated with lipopolysaccharide, E coli O55-B5 co-treated with Phlorhizin] results in increased expression of VEGFA mRNA (PMID 32408695)
- [cobaltous chloride co-treated with lipopolysaccharide, E coli O55-B5] results in increased secretion of VEGFA protein (PMID 32408695)
- [cobaltous chloride co-treated with Phloretin] affects the expression of VEGFA mRNA (PMID 32408695)
- [cobaltous chloride co-treated with Phlorhizin] affects the expression of VEGFA mRNA (PMID 32408695)
- Phloretin promotes the reaction [[cobaltous chloride co-treated with lipopolysaccharide, E coli O55-B5] results in increased secretion of VEGFA protein] (PMID 32408695)
- Tetanus Toxin inhibits the reaction [cobaltous chloride results in increased secretion of VEGFA protein] (PMID 20850416)

Effects on cell and tissue processes:
- [cobaltous chloride affects establishment of meiotic spindle localization] which results in decreased actin cap, in Oocytes (PMID 36739938)
- cobaltous chloride inhibits the reaction [Acrylonitrile affects adult walking behavior], in Extremities (PMID 39615733)
- cobaltous chloride results in decreased alpha-tubulin acetylation, in Oocytes (PMID 36739938)
- [3-(5'-hydroxymethyl-2'-furyl)-1-benzylindazole co-treated with cobaltous chloride] results in increased apoptotic process, in Retina, Cell Line, Transformed (PMID 24265542)
- Acetylcysteine inhibits the reaction [POMC protein promotes the reaction [cobaltous chloride results in increased apoptotic process]], in Skin, Cell Line, Tumor (PMID 24412703)
- cobaltous chloride inhibits the reaction [Acrylonitrile results in increased apoptotic process], in Neurons, Cell Line, Transformed (PMID 39615733)
- cobaltous chloride results in increased apoptotic process, in Neurons, Cell Line, Tumor (PMID 25238743)
- cobaltous chloride results in increased apoptotic process, in Skin, Cell Line, Tumor (PMID 24412703)
- NOX4 mutant form inhibits the reaction [POMC protein modified form promotes the reaction [cobaltous chloride results in increased apoptotic process]], in Skin, Cell Line, Tumor (PMID 24412703)
- POMC protein modified form promotes the reaction [cobaltous chloride results in increased apoptotic process], in Skin, Cell Line, Tumor (PMID 24412703)
- POMC protein promotes the reaction [cobaltous chloride results in increased apoptotic process], in Skin, Cell Line, Tumor (PMID 24412703)
- cobaltous chloride inhibits the reaction [[Acrylonitrile affects ATP metabolic process] which results in decreased abundance of Adenosine Triphosphate], in Neurons, Cell Line, Transformed, Mitochondria (PMID 39615733)
- 3-(5'-hydroxymethyl-2'-furyl)-1-benzylindazole promotes the reaction [cobaltous chloride results in decreased cell population proliferation], in Retina, Cell Line, Transformed (PMID 24265542)
- [cobaltous chloride co-treated with NGF protein] results in decreased cell population proliferation, in PC12 Cells (PMID 24989011)
- cobaltous chloride results in decreased cell population proliferation, in Neurons, Cell Line, Tumor (PMID 25238743)
- cobaltous chloride results in decreased cell population proliferation, in Retina, Cell Line, Transformed (PMID 24265542)
- cobaltous chloride results in decreased cell population proliferation, in Skin, Epithelial Cells, Cells, Cultured (PMID 25186638)
- rhodioloside inhibits the reaction [[cobaltous chloride co-treated with NGF protein] results in decreased cell population proliferation], in PC12 Cells (PMID 24989011)
- tanshinone inhibits the reaction [cobaltous chloride results in decreased cell population proliferation], in Skin, Epithelial Cells, Cells, Cultured (PMID 25186638)
- cobaltous chloride inhibits the reaction [Acrylonitrile results in decreased cellular metabolic process], in Neurons, Cell Line, Transformed (PMID 39615733)
- [EPAS1 gene mutant form affects the susceptibility to cobaltous chloride] which results in increased eosinophil extravasation, in Lung, Pulmonary Alveoli, Epithelium (PMID 24218148)
- cobaltous chloride affects establishment of meiotic spindle localization, in Oocytes (PMID 36739938)
- cobaltous chloride promotes the reaction [[Acrylonitrile affects glutathione metabolic process] which results in increased abundance of Glutathione], in Plasma (PMID 39615733)
- cobaltous chloride results in increased interleukin-4 production, in Lung (PMID 24218148)
- cobaltous chloride results in increased interleukin-6 production, in Lung (PMID 24218148)
- cobaltous chloride inhibits the reaction [Acrylonitrile affects learning] (PMID 39615733)
- [cobaltous chloride affects meiosis I/meiosis II transition] which results in decreased meiosis II, in Oocytes (PMID 36739938)
- cobaltous chloride affects meiosis I/meiosis II transition, in Oocytes (PMID 36739938)
- cobaltous chloride results in decreased meiotic chromosome movement towards spindle pole, in Oocytes (PMID 36739938)
- cobaltous chloride results in decreased meiotic spindle organization, in Oocytes (PMID 36739938)
- cobaltous chloride inhibits the reaction [Acrylonitrile affects memory] (PMID 39615733)
- cobaltous chloride inhibits the reaction [[Acrylonitrile affects regulation of mitochondrial membrane potential] which results in increased mitochondrial depolarization], in Neurons, Cell Line, Transformed, Mitochondria (PMID 39615733)
- cobaltous chloride inhibits the reaction [Acrylonitrile results in increased mitochondrial depolarization], in Neurons, Cell Line, Transformed, Mitochondria (PMID 39615733)
- cobaltous chloride results in increased mitochondrial depolarization, in Oocytes, Mitochondria (PMID 36739938)
- cobaltous chloride affects mitochondrion localization, in Oocytes, Mitochondria (PMID 36739938)
- cobaltous chloride results in decreased mitochondrion organization, in Oocytes, Mitochondria (PMID 36739938)
- cobaltous chloride results in decreased oocyte development, in Oocytes (PMID 36739938)
- [cobaltous chloride results in decreased oocyte development] which results in decreased polar body extrusion after meiotic divisions, in Oocytes (PMID 36739938)
- cobaltous chloride affects ovarian follicle development, in Ovarian Follicle (PMID 36739938)
- cobaltous chloride results in decreased polar body extrusion after meiotic divisions, in Oocytes (PMID 36739938)
- 3-(4-(4-((1-(2-chlorophenyl)ethoxy)carbonyl amino)-3-methyl-5-isoxazolyl) benzylsulfanyl) propanoic acid inhibits the reaction [lysophosphatidic acid inhibits the reaction [cobaltous chloride results in increased positive regulation of apoptotic process]], in Neurons, Cell Line, Tumor (PMID 23251428)
- cobaltous chloride results in increased positive regulation of apoptotic process, in Neurons, Cell Line, Tumor (PMID 23251428)
- LPAR2 mRNA promotes the reaction [lysophosphatidic acid analog inhibits the reaction [cobaltous chloride results in increased positive regulation of apoptotic process]], in Neurons, Cell Line, Tumor (PMID 23251428)
- lysophosphatidic acid analog inhibits the reaction [cobaltous chloride results in increased positive regulation of apoptotic process], in Neurons, Cell Line, Tumor (PMID 23251428)
- lysophosphatidic acid inhibits the reaction [cobaltous chloride results in increased positive regulation of apoptotic process], in Neurons, Cell Line, Tumor (PMID 23251428)
- Phosphatidic Acids inhibits the reaction [cobaltous chloride results in increased positive regulation of apoptotic process], in Neurons, Cell Line, Tumor (PMID 23251428)
- cobaltous chloride promotes the reaction [GDF2 protein results in increased positive regulation of bone mineralization], in Embryo, Mammalian, Fibroblasts, Cell Line (PMID 23203800)
- HIF1A protein promotes the reaction [cobaltous chloride promotes the reaction [GDF2 protein results in increased positive regulation of bone mineralization]], in Embryo, Mammalian, Fibroblasts, Cell Line (PMID 23203800)
- [cobaltous chloride co-treated with rhodioloside] results in increased positive regulation of bone resorption, in Macrophages, Cell Line, Tumor (PMID 39197164)
- HIF1A protein promotes the reaction [[cobaltous chloride co-treated with rhodioloside] results in increased positive regulation of bone resorption], in Leg Bones, Femur, Tibia, Bone Marrow, Macrophages, Osteoclasts (PMID 39197164)
- [cobaltous chloride co-treated with chromic chloride] results in increased positive regulation of cell death, in Osteoblasts, Stem Cells, Cell Line (PMID 25966675)
- cobaltous chloride results in increased positive regulation of cell death, in Osteoblasts, Stem Cells, Cell Line (PMID 25966675)
- Acetylcysteine inhibits the reaction [cobaltous chloride results in increased positive regulation of cell population proliferation], in Microglia, Cell Line (PMID 23384249)
- [cobaltous chloride co-treated with chromic chloride] results in decreased positive regulation of cell population proliferation, in Osteoblasts, Stem Cells, Cell Line (PMID 25966675)
- cobaltous chloride results in decreased positive regulation of cell population proliferation, in Osteoblasts, Stem Cells, Cell Line (PMID 25966675)
- cobaltous chloride results in increased positive regulation of cell population proliferation, in Microglia, Cell Line (PMID 23384249)
- cobaltous chloride results in increased positive regulation of microglial cell activation, in Microglia, Cell Line (PMID 23384249)
- cobaltous chloride results in increased positive regulation of nitric oxide biosynthetic process, in Microglia, Cell Line (PMID 23384249)
- [cobaltous chloride co-treated with chromic chloride] results in decreased positive regulation of osteoblast differentiation, in Osteoblasts, Stem Cells, Cell Line (PMID 25966675)
- cobaltous chloride promotes the reaction [GDF2 protein results in increased positive regulation of osteoblast differentiation], in Embryo, Mammalian, Fibroblasts, Cell Line (PMID 23203800)
- cobaltous chloride results in decreased positive regulation of osteoblast differentiation, in Osteoblasts, Stem Cells, Cell Line (PMID 25966675)
- HIF1A protein promotes the reaction [cobaltous chloride promotes the reaction [GDF2 protein results in increased positive regulation of osteoblast differentiation]], in Embryo, Mammalian, Fibroblasts, Cell Line (PMID 23203800)
- [cobaltous chloride co-treated with chromic chloride] results in increased positive regulation of osteoclast development, in Osteoblasts, Stem Cells, Cell Line (PMID 25966675)
- cobaltous chloride results in increased positive regulation of osteoclast development, in Osteoblasts, Stem Cells, Cell Line (PMID 25966675)
- [cobaltous chloride co-treated with rhodioloside] results in increased positive regulation of osteoclast differentiation, in Leg Bones, Femur, Tibia, Bone Marrow, Macrophages, Osteoclasts (PMID 39197164)
- HIF1A protein promotes the reaction [[cobaltous chloride co-treated with rhodioloside] results in increased positive regulation of osteoclast differentiation], in Leg Bones, Femur, Tibia, Bone Marrow, Macrophages, Osteoclasts (PMID 39197164)
- [cobaltous chloride co-treated with rhodioloside] results in increased positive regulation of osteoclast proliferation, in Leg Bones, Femur, Tibia, Bone Marrow, Macrophages, Osteoclasts (PMID 39197164)
- HIF1A protein promotes the reaction [[cobaltous chloride co-treated with rhodioloside] results in increased positive regulation of osteoclast proliferation], in Leg Bones, Femur, Tibia, Bone Marrow, Macrophages, Osteoclasts (PMID 39197164)
- cobaltous chloride results in increased positive regulation of reactive oxygen species biosynthetic process, in Mast Cells (PMID 20850416)
- cobaltous chloride results in increased positive regulation of reactive oxygen species biosynthetic process, in Microglia, Cell Line (PMID 23384249)
- cobaltous chloride results in increased positive regulation of reactive oxygen species biosynthetic process, in Neurons, Cell Line, Tumor (PMID 23251428)
- [R 59949 results in decreased positive regulation of transcription from RNA polymerase II promoter in response to hypoxia] which results in decreased susceptibility to cobaltous chloride, in Brain (PMID 23043544)
- Amitrole inhibits the reaction [cobaltous chloride results in increased reactive oxygen species biosynthetic process], in Organ of Corti, Cell Line (PMID 25820916)
- cobaltous chloride results in increased reactive oxygen species biosynthetic process, in Organ of Corti, Cell Line (PMID 25820916)
- [cobaltous chloride co-treated with lipopolysaccharide, E coli O55-B5] results in increased reactive oxygen species metabolic process, in 3T3-L1 Cells, Adipocytes (PMID 32408695)
- [[cobaltous chloride co-treated with lipopolysaccharide, E coli O55-B5] results in increased reactive oxygen species metabolic process] which results in increased abundance of Reactive Oxygen Species, in 3T3-L1 Cells, Adipocytes (PMID 32408695)
- [cobaltous chloride co-treated with NGF protein] results in increased reactive oxygen species metabolic process, in PC12 Cells (PMID 24989011)
- cobaltous chloride inhibits the reaction [[Acrylonitrile results in increased reactive oxygen species metabolic process] which results in increased abundance of Reactive Oxygen Species], in Neurons, Cell Line, Transformed (PMID 39615733)
- cobaltous chloride results in increased reactive oxygen species metabolic process, in Skin, Cell Line, Tumor (PMID 24412703)
- diphenyleneiodonium inhibits the reaction [POMC protein modified form promotes the reaction [cobaltous chloride results in increased reactive oxygen species metabolic process]], in Skin, Cell Line, Tumor (PMID 24412703)
- NOX4 mutant form inhibits the reaction [POMC protein modified form promotes the reaction [cobaltous chloride results in increased reactive oxygen species metabolic process]], in Skin, Cell Line, Tumor (PMID 24412703)
- Phloretin inhibits the reaction [[[cobaltous chloride co-treated with lipopolysaccharide, E coli O55-B5] results in increased reactive oxygen species metabolic process] which results in increased abundance of Reactive Oxygen Species], in 3T3-L1 Cells, Adipocytes (PMID 32408695)
- POMC protein modified form promotes the reaction [cobaltous chloride results in increased reactive oxygen species metabolic process], in Skin, Cell Line, Tumor (PMID 24412703)
- POMC protein promotes the reaction [cobaltous chloride results in increased reactive oxygen species metabolic process], in Skin, Cell Line, Tumor (PMID 24412703)
- rhodioloside inhibits the reaction [[cobaltous chloride co-treated with NGF protein] results in increased reactive oxygen species metabolic process], in PC12 Cells (PMID 24989011)
- cobaltous chloride affects regulation of membrane permeability, in Brain, Microvessels, Endothelial Cells, Cells, Cultured (PMID 21617913)
- cobaltous chloride inhibits the reaction [Acrylonitrile affects regulation of mitochondrial membrane potential], in Neurons, Cell Line, Transformed, Mitochondria (PMID 39615733)
- [N,N-dimethylsphingosine results in decreased sphingosine-1-phosphate receptor signaling pathway] which results in decreased susceptibility to cobaltous chloride, in Brain (PMID 23043544)
- cobaltous chloride results in increased type II interferon production, in Lung (PMID 24218148)
